# Primaquine Predicted Metabolism Pathway (PW176527)

Organism: Homo sapiens
Category: Metabolic

## Summary
Metabolites of Primaquine are predicted with biotransformer.

## Proteins
Cytochrome P450 1A2 (CYP1A2, P05177); Cytochrome P450 3A4 (CYP3A4, P08684)

## Compounds and other labels in the diagram
Liver; Primaquine

## References
PMID 35536252